MNXR198251: UDP-glucose:delphinidin 3'-O-beta-D-glucosyltransferase

Reaction: UDP (MNXM1102128) + delphinidin 3-O-(6''-O-malonyl)-beta-D-glucoside-3'-O-beta-D-glucoside (MNXM1368815) = UDP-alpha-D-glucose (MNXM1364019) + delphinidin 3-O-(6''-O-malonyl)-beta-D-glucoside (MNXM1371395)
Mass and charge balanced.
Compounds:
- UDP (MNXM1102128; chebi:58223), C9H11N2O12P2, charge -3, SMILES O=C1C=CN([C@@H]2O[C@H](COP(=O)([O-])OP(=O)([O-])[O-])[C@@H](O)[C@H]2O)C(=O)N1
- delphinidin 3-O-(6''-O-malonyl)-beta-D-glucoside-3'-O-beta-D-glucoside (MNXM1368815; chebi:58913), C30H31O20, charge -1, SMILES O=C([O-])CC(=O)OC[C@H]1O[C@@H](OC2=CC3=C([O-])C=C(O)C=C3[O+]=C2C2=CC(O)=C(O)C(O[C@@H]3O[C@H](CO)[C@@H](O)[C@H](O)[C@H]3O)=C2)[C@H](O)[C@@H](O)[C@@H]1O
- UDP-alpha-D-glucose (MNXM1364019; chebi:58885), C15H22N2O17P2, charge -2, SMILES O=C1C=CN([C@@H]2O[C@H](COP(=O)([O-])OP(=O)([O-])O[C@H]3O[C@H](CO)[C@@H](O)[C@H](O)[C@H]3O)[C@@H](O)[C@H]2O)C(=O)N1
- delphinidin 3-O-(6''-O-malonyl)-beta-D-glucoside (MNXM1371395; chebi:77887), C24H20O15, charge -2, SMILES O=C([O-])CC(=O)OC[C@H]1O[C@@H](OC2=CC3=C([O-])C=C([O-])C=C3[O+]=C2C2=CC(O)=C(O)C(O)=C2)[C@H](O)[C@@H](O)[C@@H]1O
EC numbers: 2.4.1.238 (delphinidin 3,5-di-O-glucoside 3'-O-glucosyltransferase); 2.4.1.249 (delphinidin 3',5'-O-glucosyltransferase)

The same reaction in each source database:
- KEGG R07913 (UDP-glucose:delphinidin 3'-O-beta-D-glucosyltransferase): Delphinidin 3-O-(6''-O-malonyl)-beta-D-glucoside + UDP-glucose <=> Delphinidin 3-O-(6''-O-malonyl)-beta-glucoside-3'-O-beta-glucoside + UDP
- MetaCyc RXN-8208 (delphinidin 3-O-(6''-O-malonyl)-beta-glucoside 3'-O-glucosyltransferase; UDP-glucose:delphinidin 3-O-(6''-O-malonyl)-beta-D-glucoside 3'-O-glucosyltransferase): UDP-alpha-D-glucose + delphinidin 3-O-(6''-O-malonyl)-beta-D-glucoside => delphinidin-3-O-(6''-O-malonyl)-beta-glucoside-3'-O-beta-glucoside + UDP + H+
- Rhea 26498: delphinidin 3-O-(6''-O-malonyl)-beta-D-glucoside + UDP-alpha-D-glucose = delphinidin 3-O-(6''-O-malonyl)-beta-D-glucoside-3'-O-beta-D-glucoside + UDP
